Pathway figure: Pharmokinetic Limitations of Antioxidant Treatment for COPD
Paper: The Pharmokinetic Limitations of Antioxidant Treatment for COPD. Robert Foronjy, et al. Pulm Pharmacol Ther. ;21(2):370-379. PMC2277498, F3
Automatic matches of the figure's words to Homo sapiens gene names (unchecked): TNF, APP, BAD, BID, RELA, XIAP, TRADD, TRAF2, FADD

Caption: TNF binding to TNFR1 stimulates two signaling complexes with opposing effects on cell survival. Complex I (pro-survival) triggers the NF-κB pathway which up regulates the expression of XIAP, a protease that inhibits apoptosis by blocking the caspase signaling cascade. On the other hand, complex II (pro-death) promotes apoptosis by stimulating Fas associated death domain (FADD). This induces apoptosis by stimulating cytochrome c release from the mitochondria and by activating caspases-3, -8 and -10. Cell fate is influenced by the balance of these signaling effects.
